# Thy1
Organism: Rattus norvegicus
Protein name: Thy-1 membrane glycoprotein

Receptors in cell-cell communication lists:
- Adgre5: listed by ConnectomeDB2025; inferred from the human pair; PMID 22210915
- Itga5: listed by ConnectomeDB2025; inferred from the human pair; PMID 25216363
- Itgam: listed by ConnectomeDB2025; inferred from the human pair; PMID 15004192, 15850796
- Itgav: listed by ConnectomeDB2025; inferred from the human pair; PMID 18346467, 29212879, 31672942
- Itgax: listed by ConnectomeDB2025; inferred from the human pair; PMID 15850796
- Itgb1 (Integrin beta-1): listed by ConnectomeDB2025; inferred from the human pair; PMID 25216363, 31672942
- Itgb2: listed by ConnectomeDB2025; inferred from the human pair; PMID 15004192, 15850796
- Itgb3 (Integrin beta-3): listed by ConnectomeDB2025; PMID 18346467, 29212879
- Sdc4 (Syndecan-4): listed by ConnectomeDB2025; inferred from the human pair; PMID 25216363